ASP action in bladder cancer cells
Therapeutic potential of asparagus polysaccharide in bladder cancer treatment via modulation of PI3K/AKT/mTOR signaling. Jinguo Wang, et al. Sci Rep. 2026;16(NA). PMC13243540, F11

Proposed mechanism of ASP action in bladder cancer cells. ASP treatment increases ROS production and suppresses the PI3K/AKT/mTOR signaling pathway, leading to apoptosis induction and inhibition of proliferation, migration, and invasion in bladder cancer cells. The schematic diagram was created using Microsoft PowerPoint (Microsoft Corporation, Redmond, WA, USA; version 2021, https://www.microsoft.com)

Text mining of the figure suggests these Homo sapiens genes: MTOR, IGF1, BAX
